Ortholog: pseudaminic acid cytidylyltransferase
KEGG ortholog K15899
Symbol: pseF
EC: 2.7.7.81

## Reactions catalysed
Pseudaminic acid + CTP <=> CMP-pseudaminic acid + Diphosphate (R09843)

## Pathways
O-Antigen nucleotide sugar biosynthesis (map00541)
Metabolic pathways (map01100)
Biosynthesis of nucleotide sugars (map01250)

## Modules
CMP-Pse5Ac7Ac biosynthesis, UDP-GlcNAc => CMP-Pse5Ac7Ac (M01007)

## Functional classification
Enzymes > 2. Transferases > 2.7  Transferring phosphorus-containing groups > 2.7.7  Nucleotidyltransferases > 2.7.7.81  pseudaminic acid cytidylyltransferase

## Cross-references
RN: R09843
COG: COG1083

## References
McNally DJ et al. Functional characterization of the flagellar glycosylation locus in Campylobacter jejuni 81-176 using a focused metabolomics approach. J Biol Chem 281:18489-98 (2006) PMID:16684771
Schoenhofen IC et al. Elucidation of the CMP-pseudaminic acid pathway in Helicobacter pylori: synthesis from UDP-N-acetylglucosamine by a single enzymatic reaction. Glycobiology 16:8C-14C (2006) PMID:16751642
